MNXR206456: reaction in the MetaNetX namespace

Reaction: ethanolamine + 1-propionyl-2-butanoyl-sn-glycero-3-phospho-L-serine = 1,2-distearoylphosphatidylethanolamine + L-serine
Not balanced or not checked.

The same reaction in each source database:
- VMH PSSA2_hs: L-serine + phosphatidylethanolamine => Ethanolamine + phosphatidylserine
